Signaling events mediated by focal adhesion kinase
Source: NCI Pathway Interaction Database, through Pathway Commons. Organism: Homo sapiens.
These relations were computed from reaction records, so a cited paper may support only one of the underlying steps.

Network:
- GTP affects ARHGEF7, GIT2 [PMID 12006652]; BRAF [PMID 1386920, 7758431, 8073291, 8601312, 9560161, 10976102 and 27 more]; MAP2K4 [PMID 7600582, 7992057, 8910292, 9305638, 9889102, 10385525 and 10 more]; NCK1 [PMID 9764820, 11689432, 12006652, 16049136, 20332103]; NCK2 [PMID 12006652, 20332103]; PAK1 [PMID 8107774, 9764820, 10559936, 10791986, 10793146, 11094076 and 16 more]; RAF1 [PMID 1386920, 1639773, 1708096, 1990291, 1996324, 7758431 and 48 more]; ROCK2 [PMID 8641286, 9482732, 10364236, 14528298, 16601072, 17446864 and 3 more].
- cholesterol affects MAP2K1 [PMID 1330321, 7731720, 7992057, 8248196, 8503013, 9032297 and 10 more].
- sphingosine 1-phosphate affects RAC1 [PMID 7627555, 9808620, 9854026, 9860979, 10640397, 10727406 and 50 more].
- ARHGAP26 changes the state of RHOA [PMID 7479768, 7673236, 8021274, 8537347, 8649427, 9305890 and 63 more].
- ARHGAP35 changes the state of RHOA [PMID 7479768, 7673236, 8021274, 8537347, 8649427, 9305890 and 77 more].
- ARHGEF28 changes the state of RHOA [PMID 1907371, 7479768, 7721814, 7753201, 8276860, 8297393 and 104 more].
- ARHGEF7 changes the state of RAC1 [PMID 7479768, 7627555, 7721814, 7753201, 7980444, 8276860 and 201 more].
- BCAR1 changes the state of RAC1 [PMID 7479768, 7627555, 7721814, 7753201, 7980444, 8276860 and 203 more]; RAPGEF1 [PMID 10976102].
- BRAF changes the state of MAP2K1 [PMID 1330321, 7565670, 7565795, 7706312, 7731720, 7731726 and 191 more].
- CRK changes the state of MAP2K4 [PMID 7600582, 7992057, 8910292, 9305638, 9889102, 10385525 and 8 more]; RAC1 [PMID 7479768, 7627555, 7721814, 7753201, 8643598, 8810315 and 157 more]; RAP1A, RAP1B [PMID 10753869, 10976102, 11278445, 11466412, 12006644, 12475948 and 9 more]; RAPGEF1 [PMID 10976102, 15254236, 15504743, 16170364, 18422604].
- DOCK1 changes the state of RAC1 [PMID 7479768, 7627555, 7721814, 7753201, 7980444, 8276860 and 206 more].
- ELMO1 changes the state of RAC1 [PMID 7479768, 7627555, 7721814, 7753201, 7980444, 8276860 and 200 more].
- FYN changes the state of BMX [PMID 11331870]; NCK1 [PMID 1374684, 1381348, 2466336, 2833705, 7543144, 7624799 and 124 more]; NCK2 [PMID 10330411, 12006652, 19776348]; PAK1 [PMID 10075701, 10330411, 11278486, 12006652, 12676796, 15800193 and 1 more]; PLCG1 [PMID 1374684, 1381348, 1656221, 1708307, 2466336, 2833705 and 154 more]; RAC1 [PMID 1374684, 1381348, 2466336, 2833705, 7479768, 7543144 and 293 more]; RAPGEF1 [PMID 10976102]; RHOA [PMID 1374684, 1381348, 2466336, 2833705, 7479768, 7543144 and 201 more]; RRAS [PMID 1708307, 7997267, 8125934, 8316840, 8903320, 9032297 and 28 more].
- GIT2 changes the state of RAC1 [PMID 7627555, 9808620, 9860979, 10727406, 11257116, 11335711 and 39 more].
- GRB2 changes the state of MAP2K1 [PMID 1330321, 7731720, 7760801, 7935374, 7992057, 8248196 and 21 more]; RAC1 [PMID 1372019, 1374684, 1381348, 1652056, 2466336, 2833705 and 328 more]; RRAS [PMID 7997267, 9032297, 9148935, 9228027, 10777492, 10835426 and 8 more].
- LCK changes the state of BMX [PMID 11331870]; NCK1 [PMID 1374684, 1381348, 2466336, 2833705, 7543144, 7624799 and 124 more]; NCK2, PAK1 [PMID 10330411, 12006652, 19776348]; PLCG1 [PMID 1374684, 1381348, 1656221, 1708307, 2466336, 2833705 and 157 more]; RAC1 [PMID 1374684, 1381348, 1652056, 2466336, 2833705, 7543144 and 207 more]; RAPGEF1 [PMID 10976102]; RHOA [PMID 1374684, 1381348, 2466336, 2833705, 7543144, 7624799 and 141 more]; RRAS [PMID 1708307, 7997267, 8125934, 8316840, 8903320, 9032297 and 26 more].
- MAP2K1 changes the state of MAPK1 [PMID 1330321, 1381507, 3287375, 7559390, 7651428, 7898932 and 983 more].
- MAP2K4 changes the state of MAPK8 [PMID 7600581, 7600582, 7652575, 7839144, 7992057, 8137421 and 302 more]; MAPK9 [PMID 7600581, 7600582, 7992057, 8878481, 9162092, 9305638 and 123 more].
- MAPK1 changes the state of ETS1 [PMID 8552081, 8761310, 9864370, 10358095, 11739801, 11782450 and 13 more]; MYLK [PMID 9128257, 11964068, 14743221, 15310280, 18088087, 19413330 and 7 more].
- MAPK8 changes the state of JUN [PMID 1496019, 1922387, 7600582, 7652575, 7737130, 7744008 and 198 more].
- MAPK9 changes the state of JUN [PMID 1496019, 1922387, 7486667, 7600582, 7737130, 7744008 and 178 more].
- PIK3CA changes the state of RAC1 [PMID 1374684, 1381348, 1652056, 2466336, 2833705, 7543144 and 277 more].
- PIK3R1 changes the state of RAC1 [PMID 1372019, 1374684, 1381348, 1652056, 2466336, 2833705 and 351 more].
- PTK2 changes the state of BMX [PMID 11331870]; ITGA5, ITGB1 [PMID 7622520, 19297531]; NCK1 [PMID 10330411, 12006652, 12235133, 14676198, 17183359, 19776348]; NCK2, PAK1 [PMID 10330411, 12006652, 19776348]; PIK3CA, PIK3R1 [PMID 7983066, 8824286, 8903320, 8939916, 9234699, 10212207 and 12 more]; PLCG1 [PMID 10430888, 15657076]; RAC1 [PMID 7479768, 7627555, 7721814, 7753201, 8643598, 8810315 and 157 more]; RAPGEF1 [PMID 10976102]; RHOA [PMID 7479768, 7721814, 7753201, 8617235, 8643598, 8810315 and 90 more]; RRAS [PMID 7997267, 9032297, 9148935, 12890755].
- RAC1 changes the state of ARHGEF7, GIT2 [PMID 12006652]; MAP2K4 [PMID 7600582, 7992057, 8910292, 9305638, 9889102, 10385525 and 10 more]; NCK1 [PMID 1374684, 1381348, 2466336, 2833705, 7543144, 7624799 and 126 more]; NCK2 [PMID 12006652, 20332103]; PAK1 [PMID 8107774, 9764820, 10075701, 10559936, 10791986, 10793146 and 23 more].
- RAF1 changes the state of MAP2K1 [PMID 1330321, 7565670, 7565795, 7706312, 7731720, 7731726 and 200 more].
- RAP1A changes the state of BRAF [PMID 1386920, 9247123, 9560161, 10976102, 11278445, 11752597 and 6 more].
- RAP1B changes the state of BRAF [PMID 1386920, 9247123, 9560161, 10976102, 11278445, 11752597 and 5 more].
- RAPGEF1 changes the state of RAP1A [PMID 9560161, 10657627, 10753869, 10976102, 11114738, 11124936 and 21 more]; RAP1B [PMID 10657627, 10753869, 10976102, 11114738, 11278445, 11466412 and 19 more].
- RASA1 changes the state of RHOA [PMID 10873807, 11553710, 16308318, 18773890, 19435801, 19589776].
- RHOA changes the state of ROCK2 [PMID 8641286, 9482732, 10364236, 14528298, 16601072, 17446864 and 3 more].
- RRAS changes the state of RAF1 [PMID 7925272, 7997267, 9032297, 9148935, 9447970, 10327068 and 2 more].
- SOS1 changes the state of RAC1 [PMID 1374684, 1381348, 1652056, 2466336, 2833705, 7479768 and 369 more]; RRAS [PMID 7997267, 9032297, 9148935, 12890755].
- SRC changes the state of BMX [PMID 10688651, 11331870, 14532277, 27601470]; MAP2K1 [PMID 1330321, 7565670, 7565795, 7731720, 7929275, 7935411 and 44 more]; NCK1 [PMID 1374684, 1381348, 2466336, 2833705, 7543144, 7624799 and 124 more]; NCK2 [PMID 10330411, 12006652, 19776348]; PAK1 [PMID 10330411, 12006652, 12676796, 15333633, 15800193, 19664994 and 31 more]; PLCG1 [PMID 1374684, 1381348, 1656221, 2466336, 2833705, 7517665 and 149 more]; RAC1 [PMID 1374684, 1381348, 1652056, 2466336, 2833705, 7479768 and 323 more]; RAPGEF1 [PMID 10318861, 10976102, 12734187, 14551197, 15320955, 18957052 and 7 more]; RHOA [PMID 1374684, 1381348, 2466336, 2833705, 7479768, 7543144 and 208 more]; RRAS [PMID 1708307, 7997267, 8125934, 8316840, 8903320, 9032297 and 29 more].
- TLN1 changes the state of ITGA5, ITGB1 [PMID 7622520, 19297531].
- YES1 changes the state of BMX [PMID 11331870]; NCK1 [PMID 1374684, 1381348, 2466336, 2833705, 7543144, 7624799 and 124 more]; NCK2, PAK1 [PMID 10330411, 12006652, 19776348]; PLCG1 [PMID 1374684, 1381348, 1656221, 2466336, 2833705, 7517665 and 145 more]; RAC1 [PMID 1374684, 1381348, 2466336, 2833705, 7543144, 7624799 and 180 more]; RAPGEF1 [PMID 10976102]; RHOA [PMID 1374684, 1381348, 2466336, 2833705, 7479768, 7543144 and 198 more]; RRAS [PMID 1708307, 7997267, 8125934, 8316840, 8903320, 9032297 and 26 more].
- Each of BCAR1, CRK, ROCK2 controls phosphorylation of MAP2K4 [PMID 7600582, 7992057, 8910292, 9305638, 9889102, 10385525 and 7 more].
- BRAF controls phosphorylation of MAP2K1 [PMID 1330321, 7706312, 7731720, 7731726, 7760835, 7898932 and 151 more].
- Each of FYN, LCK, YES1 controls phosphorylation of ACTN1 [PMID 11369769]; ARHGEF7 [PMID 16892055, 17093062]; GIT2 [PMID 10330411, 12006652, 19776348].
- GRB2 controls phosphorylation of MAP2K1 [PMID 1330321, 7731720, 7935374, 7992057, 8248196, 8394352 and 18 more].
- MAP2K1 controls phosphorylation of MAPK1 [PMID 1330321, 1381507, 7559390, 7651428, 7898932, 7992057 and 938 more].
- MAP2K4 controls phosphorylation of MAPK8 [PMID 7600581, 7600582, 7652575, 7839144, 7992057, 8137421 and 301 more]; MAPK9 [PMID 7600581, 7600582, 7992057, 8878481, 9162092, 9305638 and 122 more].
- MAPK1 controls phosphorylation of ETS1 [PMID 8552081, 8761310, 9864370, 10358095, 11739801, 11782450 and 12 more].
- MAPK8 controls phosphorylation of JUN [PMID 1496019, 1922387, 7600582, 7652575, 7737130, 7744008 and 188 more].
- MAPK9 controls phosphorylation of JUN [PMID 1496019, 1922387, 7486667, 7600582, 7737130, 7744008 and 178 more].
- PAK1 controls phosphorylation of MAP2K1 [PMID 9351825, 9416003, 11948406, 12876277, 14993270, 16129686 and 15 more]; MAP2K4 [PMID 7600582, 7992057, 8910292, 9305638, 9889102, 10385525 and 7 more].
- PTK2 controls phosphorylation of ACTN1 [PMID 11369769, 16291744, 20940419, 21983960, 23454549, 27184836]; ARHGEF28 [PMID 12702722, 18195107]; ARHGEF7 [PMID 16892055, 17093062]; GIT2 [PMID 10330411, 12006652, 19776348]; WASL [PMID 12235133, 14676198, 17183359].
- RAC1 controls phosphorylation of MAP2K4 [PMID 7600582, 7992057, 8910292, 9305638, 9889102, 10385525 and 8 more]; PAK1 [PMID 8107774, 9764820, 10559936, 10791986, 10793146, 11689432 and 12 more].
- RAF1 controls phosphorylation of MAP2K1 [PMID 1330321, 7706312, 7731720, 7731726, 7760835, 7898932 and 163 more].
- SRC controls phosphorylation of ACTN1 [PMID 11369769]; ARHGEF7 [PMID 16892055, 17093062, 20375009, 34582006]; GIT2 [PMID 10330411, 12006652, 19776348]; MAP2K1 [PMID 1330321, 7731720, 7992057, 8248196, 8503013, 9032297 and 10 more].
- ETS1 controls expression of CCND1 [PMID 9864370, 11739801].
- KLF8 controls expression of CCND1 [PMID 10856236, 12681445, 12820964].
- Found in complexes with one another: ARHGEF7, FYN, GIT2, NCK1, PAK1, PTK2, PXN, SRC [PMID 9148935, 11113628, 11157752, 11278329, 12034353, 16849556 and 4 more].
- Found in complexes with one another: BCAR1, CRK, DOCK1, ELMO1, LCK, PTK2, SRC [PMID 9148935, 11071869, 11113628, 11114738, 11146654, 12134158 and 4 more].
- Found in complexes with one another: ARHGEF7, GIT2, NCK2, PAK1, PTK2, PXN, SRC, YES1.
- Found in complexes with one another: ARHGAP35, FYN, PTK2, RASA1, SRC [PMID 1544885].
- Found in complexes with one another: CAPN2, FYN, MAPK1, PTK2, SRC [PMID 16849556].
- Found in complexes with one another: FYN, GRB2, PTK2, SOS1, SRC [PMID 8112292, 9489702, 9716598, 11071869, 11377828, 11777939 and 6 more].
- Found in complexes with one another: FYN, ITGAV, ITGB5, PTK2, SRC [PMID 1694173, 10537314, 11162558, 11278329, 11287419, 11435317 and 5 more].
- Found in complexes with one another: FYN, GRB7, PTK2, SRC [PMID 10446223].
- Found in complexes with one another: FYN, MAPK8IP3, PTK2, SRC.
- Found in complexes with one another: FYN, PTK2, PTPN21, SRC.
- Found in complexes with one another: FYN, PTK2, SH3GL1, SRC.
- Found in complexes with one another: FYN, PTK2, SRC, VCL [PMID 11113628, 29069646].
- Found in complexes with one another: ARHGAP26, PTK2.
- Found in complexes with one another: ASAP1, PTK2.
- Found in complexes with one another: BCAR1, CRK, DOCK1, ELMO1, FYN.
- Found in complexes with one another: BCAR1, FYN, NCK2.
- Found in complexes with one another: ARHGEF7, GIT2, LCK, NCK1, PAK1, PXN.
- Found in complexes with one another: LCK, NCK2.
- Found in complexes with one another: ARHGAP35, LCK, RASA1.
- Found in complexes with one another: CAPN2, LCK, MAPK1.
- Found in complexes with one another: GRB2, LCK, SOS1.
- Found in complexes with one another: ITGAV, ITGB5, LCK.
- Found in complexes with one another: GRB7, LCK.
- Found in complexes with one another: LCK, MAPK8IP3.
- Found in complexes with one another: LCK, PTPN21.
- Found in complexes with one another: LCK, SH3GL1.
- Found in complexes with one another: LCK, VCL.
- Found in complexes with one another: BCAR1, CRK, DOCK1, ELMO1, YES1.
- Found in complexes with one another: BCAR1, NCK1, YES1.
- Found in complexes with one another: ARHGAP35, RASA1, YES1 [PMID 1544885].
- Found in complexes with one another: CAPN2, MAPK1, YES1.
- Found in complexes with one another: GRB2, SOS1, YES1.
- Found in complexes with one another: ITGAV, ITGB5, YES1.
- Found in complexes with one another: GRB7, YES1.
- Found in complexes with one another: MAPK8IP3, YES1.
- Found in complexes with one another: PTPN21, YES1.
- Found in complexes with one another: SH3GL1, YES1.
- Found in complexes with one another: VCL, YES1.
- Found in complexes with one another: ARHGEF7, RAC1.
- Found in complexes with one another: ACTA1, ACTN1.
- Found in complexes with one another: ACTA1, ACTN2.
- Found in complexes with one another: ACTA1, ACTN3.
- Found in complexes with one another: ACTA1, ACTN4.
- Found in complexes with one another: ITGA5, ITGB1 [PMID 3546305, 9914169, 10684262, 12297042, 12682293, 12902636 and 3 more].
- Found in complexes with one another: PIK3CA, PIK3R1 [PMID 10372961, 10508235, 11114738, 13678960, 14681455, 15689573 and 7 more].

Genes (62): ACTA1, ACTN1, ACTN2, ACTN3, ACTN4, ARHGAP26, ARHGAP35, ARHGEF28, ARHGEF7, ASAP1, BCAR1, BMX, BRAF, CAPN2, CCND1, CRK, DOCK1, ELMO1, ETS1, FYN, GIT2, GRB2, GRB7, ITGA5, ITGAV, ITGB1, ITGB5, JUN, KLF8, LCK, MAP2K1, MAP2K4, MAPK1, MAPK8, MAPK8IP3, MAPK9, MYLK, NCK1, NCK2, PAK1, PIK3CA, PIK3R1, PLCG1, PTK2, PTPN21, PXN, RAC1, RAF1, RAP1A, RAP1B, RAPGEF1, RASA1, RHOA, ROCK2, RRAS, SH3GL1, SOS1, SRC, TLN1, VCL, WASL, YES1
Small molecules (3): GTP; cholesterol; sphingosine 1-phosphate